WEE1 promotes S phase entry by mediating phosphorylation and inactivation of the FZR1 component of the anaphase-promoting complex (APC/C) (Human).
GO-CAM causal activity model. Organism: Homo sapiens.
Gene products: ANAPC11, ANAPC2, CDC25A, CDK2, FZR1, WEE1

Activities:
1. ubiquitin ligase complex scaffold activity, enabled by ANAPC2 (part of anaphase-promoting complex) [direct assay: PMID 26083744]
   happens during: mitotic G1 phase [PMID 12234927]
   input: FZR1 [PMID 26083744]; ANAPC11 [PMID 26083744]
   part of: anaphase-promoting complex-dependent catabolic process [PMID 27120157]
   directly positively regulates (+) step 3 (FZR1 ubiquitin-like ligase-substrate adaptor activity) [direct assay: PMID 26083744]

2. protein tyrosine kinase activity, enabled by WEE1 [direct assay: PMID 42907504]
   input: FZR1 [PMID 42907504]
   occurs in: nucleus [PMID 42907504]
   part of: positive regulation of cell cycle G1/S phase transition [PMID 42907504]
   directly negatively regulates (-) step 3 (FZR1 ubiquitin-like ligase-substrate adaptor activity) [direct assay: PMID 42907504]

3. ubiquitin-like ligase-substrate adaptor activity, enabled by FZR1 (part of anaphase-promoting complex) [direct assay: PMID 12234927]
   happens during: mitotic G1 phase [PMID 14701726]
   input: CDC25A [PMID 12234927]
   occurs in: nucleus [PMID 42907504]
   part of: anaphase-promoting complex-dependent catabolic process (part of negative regulation of cell cycle G1/S phase transition) [PMID 12234927]
   provides input for step 4 (ANAPC11 ubiquitin protein ligase activity) [direct assay: PMID 12234927]

4. ubiquitin protein ligase activity, enabled by ANAPC11 (part of anaphase-promoting complex) [direct assay: PMID 12234927]
   happens during: mitotic G1 phase [PMID 12234927]
   input: CDC25A [PMID 12234927]
   part of: anaphase-promoting complex-dependent catabolic process [PMID 18485873]
   directly negatively regulates (-) step 5 (CDC25A protein tyrosine phosphatase activity) [direct assay: PMID 12234927]

5. protein tyrosine phosphatase activity, enabled by CDC25A [direct assay: PMID 10454565]
   input: CDK2 [PMID 10454565]
   part of: G1/S transition of mitotic cell cycle [PMID 10454565]